Prpsap1: innate immunity interactions
Curated in InnateDB. Organism: Mus musculus.

Complex of 291 interactors (physical association; G3bp1 rna, Mug1 rna, Sepsecs rna, Kif24 rna, Rtn3 rna, Tmem210 rna, Bpifb5 rna, Bcas1 rna, Mamld1 rna, 4933411K16Rik rna, Mfge8 rna, Tead3 rna, Cope rna, P4htm rna, Dnttip1 rna, Rab11fip2 rna, Dnajc10 rna, Src rna, Fbxo28 rna, Fstl4 rna, Mrpl15 rna, Zc3h10 rna, Mob3b rna, Mt4 rna, Bdkrb1 rna, Hmox1 rna, 6030452D12Rik rna, Ubr3 rna, Ikbke rna, Ctnna1 rna, Dcaf7 rna, Kndc1 rna, Camk1g rna, Dcaf5 rna, Hira rna, Ranbp2 rna, Kpnb1 rna, Mink1 rna, BC025446 rna, 1700019G17Rik rna, Ddx17 rna, Taar9 rna, Pgf rna, Mapk8ip2 rna, Rps2 rna, Slc25a4 rna, Chid1 rna, Slc25a1 rna, Pycrl rna, Tmprss3 rna, Gm6460 rna, Draxin rna, Tnxb rna, Fus rna, Rangap1 rna, Stk17b rna, Gtpbp6 rna, Fgfr4 rna, Miox rna, 2310061C15Rik rna, Tnrc6c rna, Nlrc5 rna, Epn1 rna, Dlst rna, Neu1 rna, Asb13 rna, Rere rna, Luc7l2 rna, Srsf1 rna, Ccnc rna, Ebf4 rna, Chd4 rna, Mknk2 rna, Hadh rna, Scarf2 rna, 2310036O22Rik rna, Acsf2 rna, Cxcr4 rna, Ddi2 rna, Mtch2 rna, Zfp692 rna, Ifngr2 rna, March6 rna, Rundc3a rna, Snhg3 rna, Kpna2 rna, Sox15 rna, BC005537 rna, Hdac10 rna, Pcsk7 rna, Npm3 rna, Pfkl rna, Gabarap rna, Serpina10 rna, Ddx51 rna, Sdk2 rna, Csnk1g2 rna, Pi4ka rna, Rnf115 rna, Sumo3 rna, Gnpat rna, Masp2 rna, Tbrg4 rna, Vamp2 rna, Sdf2l1 rna, Alg9 rna, Cth rna, Parvg rna, Tssk5 rna, Sh3rf1 rna, Zranb2 rna, Sec24c rna, Recql5 rna, Psmd6 rna, Parl rna, Rsl24d1 rna, Rnf5 rna, Mdn1 rna, Rab4b rna, Rexo1 rna, Thumpd3 rna, Atp13a2 rna, Pou2af1 rna, Timm23 rna, Chd3 rna, Tmbim6 rna, Ifrd2 rna, Srsf5 rna, Gnas rna, Smg5 rna, Hnrnpab rna, Mal rna, Pex19 rna, Srpr rna, Rnf4 rna, Olfr1163 rna, Traf2 rna, Bap1 rna, Aspa rna, Shisa5 rna, Acaca rna, Ddx50 rna, Olfr684 rna, Rbx1 rna, Coq6 rna, Dtnb rna, Eif4g1 rna, Morc2a rna, Opn5 rna, Anapc2 rna, Lrrc33 rna, Rabggtb rna, Pdia6 rna, Tcf3 rna, Glt8d1 rna, Wdr61 rna, Inhbb rna, Adnp2 rna, Ilf3 rna, Ubp1 rna, Ranbp3 rna, R3hdm1 rna, Mcm7 rna, Xrn2 rna, Hiat1 rna, Mcm4 rna, Pa2g4 rna, P2rx4 rna, Dand5 rna, Slc29a1 rna, Elovl1 rna, Ccna2 rna, Rbm38 rna, Dtymk rna, Appbp2 rna, ORF61 rna, Mef2d rna, Mkrn1 rna, Tkt rna, Ddx49 rna, Dgkz rna, Amy1 rna, Nat10 rna, Ankzf1 rna, Cabin1 rna, Ptp4a2 rna, Lactb2 rna, Pml rna, Imp3 rna, Polr2d rna, Bst2 rna, Emd rna, 2010204K13Rik rna, D4Wsu53e rna, Lrrc71 rna, Rcl1 rna, Arhgap23 rna, Ahcy rna, Bhlhe40 rna, Cyb5r1 rna, Bag3 rna, Ivns1abp rna, Lphn1 rna, Ak2 rna, Spcs3 rna, Tug1 rna, Nedd8 rna, B4galt1 rna, Pitpnm2 rna, 2410001C21Rik rna, Actc1 rna, Rasal1 rna, Rnf123 rna, TDPOZ1 rna, 1300001I01Rik rna, Xrcc6bp1 rna, Rer1 rna, Cyb5b rna, Pcnp rna, Stmn1 rna, Nup62 rna, Gna11 rna, Ncapd2 rna, Dpp7 rna, Vipas39 rna, Arfgap1 rna, Cd72 rna, Mll2 rna, Klhdc2 rna, Mll3 rna, Rmnd1 rna, 2810008D09Rik rna, Wdr77 rna, Slc35c2 rna, Tlk2 rna, Pdcd6 rna, Irf3 rna, Rgl2 rna, Rrnad1 rna, Clk1 rna, BC005624 rna, Zcchc17 rna, Fermt3 rna, Dync1li1 rna, Ing4 rna, Ace rna, Mettl22 rna, Tef rna, Dnaja3 rna, Pafah1b3 rna, Pdcd11 rna, Atp2a1 rna, Sall1 rna, Ctsa rna, Atg4d rna, Rbm6 rna, Slc25a12 rna, Psmb7 rna, Dctn2 rna, Ino80 rna, Chtop rna, Fbxl3 rna, Bmi1 rna, Csnk1d rna, Arl1 rna, Clcn4-2 rna, Tuba3a rna, Oxct1 rna, Trim25 rna, Tbc1d23 rna, Pnp rna, Mbtd1 rna, Trim11 rna, Akt3 rna, Kif1c rna, Prpsap1 rna, Smap2 rna, Larp1 rna, Olfr456 rna, Supt4h1 rna, Spata2 rna, Uhrf1bp1l rna, Sae1 rna). rna immunoprecipitation, B cell, spleen, PMID 23553835